Reactions with no subsystem in Graphocephala coccinea (part 1 of 4)
Subsystem of Ankrah2018 - The cost of metabolic interactions in symbioses between insects and bacteria with reduced genomes sharpshooter symbiosis (BioModels MODEL1806250004), a genome-scale metabolic model of Graphocephala coccinea. It holds 673 reactions.

1. 1-pyrroline-5-carboxylate dehydrogenase
   NAD+ + 2 H2O + 1-Pyrroline-5-carboxylate => L-Glutamate + H+ + NADH  (sulcia) Closed in the default model.

2. Glutamate 5 semialdehyde dehydrogenase
   L-Glutamate + 2 H+ + NADH => L-Glutamate 5-semialdehyde + NAD+ + H2O  (sulcia) Closed in the default model.

3. N-acetylglutamate synthase
   L-Glutamate + Acetyl-CoA => H+ + CoA + N-Acetyl-L-glutamate  (sulcia)

4. acetylglutamate kinase
   ATP + N-Acetyl-L-glutamate => ADP + N-Acetyl-L-glutamyl 5-phosphate  (sulcia)

5. N-acetyl-g-glutamyl-phosphate reductase
   H+ + N-Acetyl-L-glutamyl 5-phosphate + NADPH <=> Phosphate + N-Acetyl-L-glutamate 5-semialdehyde + NADP+  (sulcia)

6. acetylornithine transaminase
   L-Glutamate + N-Acetyl-L-glutamate 5-semialdehyde <=> N2-Acetyl-L-ornithine + 2-Oxoglutarate  (sulcia)

7. acetylornithine deacetylase
   H2O + N2-Acetyl-L-ornithine => Acetate + Ornithine  (sulcia)

8. ornithine carbamoyltransferase
   Carbamoyl phosphate + Ornithine <=> H+ + Phosphate + L-Citrulline  (sulcia)

9. argininosuccinate synthase
   ATP + L-Citrulline + L-Aspartate => H+ + AMP + N(omega)-(L-Arginino)succinate + Diphosphate  (sulcia)

10. argininosuccinate lyase
   N(omega)-(L-Arginino)succinate <=> L-Arginine + Fumarate  (sulcia)

11. Biomass objective function
   0.37901 L-Glutamate + 5e-05 NADH + 0.00215 NAD+ + 38.1718 H2O + 45.7256 ATP + 0.1607 L-Glutamine + 5e-05 Acetyl-CoA + 6e-06 CoA + 0.0004 NADPH + 0.00013 NADP+ + 0.28334 L-Aspartate + 0.001 AMP + 0.21594 L-Arginine + 3e-06 Succinyl-CoA + 0.43881 L-Lysine + 0.25236 L-Threonine + 0.32982 L-Serine + 0.03107 L-Tryptophan + 0.15598 L-Phenylalanine + 0.43019 L-Isoleucine + 0.36104 L-Valine + 0.42814 L-Leucine + 0.03231 L-Cysteine + 0.3208 L-Alanine + 5e-05 [2Fe-2S] iron-sulfur cluster + 5e-05 acyl carrier protein + 0.14595 L-Methionine + 0.27238 L-Asparagine + 0.32163 Glycine + 0.082 L-Histidine + 0.15415 L-Proline + 0.12909 L-Tyrosine + 0.039055 dATP + 0.011138 dCTP + 0.011138 dGTP + 0.039055 dTTP + 0.126 CTP + 0.203 GTP + 0.136 UTP + 5e-05 Thiamine diphosphate => 45.5608 H+ + 45.5608 ADP + 45.5628 Phosphate + 0.7302 Diphosphate  (sulcia)

12. aspartate transaminase
   L-Glutamate + Oxaloacetate <=> 2-Oxoglutarate + L-Aspartate  (sulcia)

13. succinyldiaminopimelate transaminase
   L-Glutamate + N-Succinyl-2-L-amino-6-oxoheptanedioate <=> 2-Oxoglutarate + N-Succinyl-LL-2,6-diaminoheptanedioate  (sulcia)

14. phenylalanine transaminase
   L-Glutamate + Phenylpyruvate <=> 2-Oxoglutarate + L-Phenylalanine  (sulcia)

15. valine transaminase
   L-Glutamate + 3-Methyl-2-oxobutanoate <=> 2-Oxoglutarate + L-Valine  (sulcia)

16. 2-oxoglutarate ferredoxin oxidoreductase
   CoA + 2-Oxoglutarate + ferredoxin (oxidized form 4:2) => H+ + Succinyl-CoA + CO2 + ferredoxin (reduced form 4:2)  (sulcia)

17. tetrahydrodipicolinate succinylase
   H2O + 2,3,4,5-Tetrahydrodipicolinate + Succinyl-CoA => CoA + N-Succinyl-2-L-amino-6-oxoheptanedioate  (sulcia)

18. succinyl-CoA synthetase (ADP-forming)
   ADP + Phosphate + Succinyl-CoA <=> ATP + CoA + Succinate  (sulcia)

19. 2-Oxogluterate dehydrogenase
   NAD+ + CoA + 2-Oxoglutarate => NADH + Succinyl-CoA + CO2  (sulcia)

20. succinyl-diaminopimelate desuccinylase
   H2O + N-Succinyl-LL-2,6-diaminoheptanedioate => LL-2,6-Diaminoheptanedioate + Succinate  (sulcia)

21. diaminopimelate epimerase
   LL-2,6-Diaminoheptanedioate <=> meso-2,6-Diaminoheptanedioate  (sulcia)

22. diaminopimelate decarboxylase
   H+ + meso-2,6-Diaminoheptanedioate => CO2 + L-Lysine  (sulcia)

23. aspartate kinase
   ATP + L-Aspartate <=> ADP + 4-Phospho-L-aspartate  (sulcia)

24. aspartate-semialdehyde dehydrogenase
   H+ + NADPH + 4-Phospho-L-aspartate <=> Phosphate + NADP+ + L-Aspartate 4-semialdehyde  (sulcia)

25. dihydrodipicolinate synthase
   L-Aspartate 4-semialdehyde + Pyruvate => H+ + 2 H2O + 2,3-Dihydrodipicolinate  (sulcia)

26. dihydrodipicolinate reductase (NADPH)
   H+ + NADPH + 2,3-Dihydrodipicolinate => NADP+ + 2,3,4,5-Tetrahydrodipicolinate  (sulcia)

27. homoserine dehydrogenase (NADPH)
   H+ + NADPH + L-Aspartate 4-semialdehyde <=> NADP+ + L-Homoserine  (sulcia)

28. homoserine kinase
   ATP + L-Homoserine => H+ + ADP + O-Phospho-L-homoserine  (sulcia)

29. threonine synthase
   H2O + O-Phospho-L-homoserine => Phosphate + L-Threonine  (sulcia)

30. L-threonine deaminase
   L-Threonine => 2-Oxobutanoate + Ammonium  (sulcia)

31. 2-aceto-2-hydroxybutanoate synthase
   H+ + Pyruvate + 2-Oxobutanoate => CO2 + (S)-2-Aceto-2-hydroxybutanoate  (sulcia)

32. ketol-acid reductoisomerase (2-Acetolactate)
   H+ + NADPH + (S)-2-Aceto-2-hydroxybutanoate <=> NADP+ + (R)-2,3-Dihydroxy-3-methylpentanoate  (sulcia)

33. Dihydroxy-acid dehydratase (2,3-dihydroxy-3 DASH Methylpentanoate)
   (R)-2,3-Dihydroxy-3-methylpentanoate => H2O + (S)-3-Methyl-2-oxopentanoate  (sulcia)

34. isoleucine transaminase
   L-Glutamate + (S)-3-Methyl-2-oxopentanoate => 2-Oxoglutarate + L-Isoleucine  (sulcia)

35. leucine transaminase (irreversible)
   L-Glutamate + 4-Methyl-2-oxopentanoate => 2-Oxoglutarate + L-Leucine  (sulcia)

36. Glutamate semialdehyde conversion
   H+ + H2O + 1-Pyrroline-5-carboxylate => L-Glutamate 5-semialdehyde  (sulcia) Closed in the default model.

37. carbamoyl-phosphate synthase (glutamine-hydrolysing)
   H2O + 2 ATP + L-Glutamine + Bicarbonate => L-Glutamate + 2 H+ + 2 ADP + Carbamoyl phosphate + Phosphate  (sulcia)

38. phosphoribosylpyrophosphate synthetase
   ATP + alpha-D-Ribose 5-phosphate => H+ + AMP + 5-Phospho-alpha-D-ribose 1-diphosphate  (sulcia)

39. anthranilate phosphoribosyltransferase
   5-Phospho-alpha-D-ribose 1-diphosphate + Anthranilate => Diphosphate + N-(5-Phospho-D-ribosyl)anthranilate  (sulcia)

40. phosphoribosylanthranilate isomerase (irreversible)
   N-(5-Phospho-D-ribosyl)anthranilate => 1-(2-Carboxyphenylamino)-1-deoxy-D-ribulose 5-phosphate  (sulcia)

41. indole-3-glycerol-phosphate synthase
   H+ + 1-(2-Carboxyphenylamino)-1-deoxy-D-ribulose 5-phosphate => H2O + CO2 + C-(3-Indolyl)-glycerol 3-phosphate  (sulcia)

42. tryptophan synthase (indoleglycerol phosphate)
   C-(3-Indolyl)-glycerol 3-phosphate + L-Serine => H2O + Glyceraldehyde 3-phosphate + L-Tryptophan  (sulcia)

43. fructose-bisphosphate aldolase
   D-Fructose 1,6-bisphosphate <=> Glyceraldehyde 3-phosphate + Dihydroxyacetone phosphate  (sulcia)

44. Sedoheptulose 1,7-bisphosphate D-glyceraldehyde-3-phosphate-lyase
   Sedoheptulose 1,7-bisphosphate <=> D-Erythrose 4-phosphate + Dihydroxyacetone phosphate  (sulcia)

45. 3-deoxy-D-arabino-heptulosonate 7-phosphate synthetase
   H2O + D-Erythrose 4-phosphate + Phosphoenolpyruvate => Phosphate + 2-Dehydro-3-deoxy-D-arabino-heptonate 7-phosphate  (sulcia)

46. 3-dehydroquinate synthase
   2-Dehydro-3-deoxy-D-arabino-heptonate 7-phosphate => Phosphate + 3-Dehydroquinate  (sulcia)

47. 3-dehydroquinate dehydratase, irreversible
   3-Dehydroquinate => H2O + 3-Dehydroshikimate  (sulcia)

48. shikimate dehydrogenase
   H+ + NADPH + 3-Dehydroshikimate <=> NADP+ + Shikimate  (sulcia)

49. shikimate kinase
   ATP + Shikimate => H+ + ADP + Shikimate 5-phosphate  (sulcia)

50. 3-phosphoshikimate 1-carboxyvinyltransferase
   Phosphoenolpyruvate + Shikimate 5-phosphate <=> Phosphate + 5-O-(1-Carboxyvinyl)-3-phosphoshikimate  (sulcia)

51. chorismate synthase
   5-O-(1-Carboxyvinyl)-3-phosphoshikimate => Phosphate + Chorismate  (sulcia)

52. anthranilate synthase
   L-Glutamine + Chorismate => L-Glutamate + H+ + Pyruvate + Anthranilate  (sulcia)

53. acetolactate synthase
   H+ + 2 Pyruvate => CO2 + (S)-2-Acetolactate  (sulcia)

54. ketol-acid reductoisomerase (2,3-dihydroxy-3-methylbutanoate)
   H+ + NADPH + (S)-2-Acetolactate <=> NADP+ + (R)-2,3-Dihydroxy-3-methylbutanoate  (sulcia)

55. dihydroxy-acid dehydratase (2,3-dihydroxy-3 DASH Methylbutanoate)
   (R)-2,3-Dihydroxy-3-methylbutanoate => H2O + 3-Methyl-2-oxobutanoate  (sulcia)

56. 2-isopropylmalate synthase
   H2O + Acetyl-CoA + 3-Methyl-2-oxobutanoate => H+ + CoA + 3-Carboxy-3-hydroxy-4-methylpentanoate  (sulcia)

57. 2-isopropylmalate hydratase
   3-Carboxy-3-hydroxy-4-methylpentanoate <=> H2O + 2-Isopropylmaleate  (sulcia)

58. 3-isopropylmalate dehydratase
   H2O + 2-Isopropylmaleate <=> 3-Carboxy-2-hydroxy-4-methylpentanoate  (sulcia)

59. 3-isopropylmalate dehydrogenase
   NAD+ + 3-Carboxy-2-hydroxy-4-methylpentanoate => H+ + NADH + 3-Carboxy-4-methyl-2-oxopentanoate  (sulcia)

60. 2-Oxo-4-methyl-3-carboxypentanoate decarboxylation
   H+ + 3-Carboxy-4-methyl-2-oxopentanoate => CO2 + 4-Methyl-2-oxopentanoate  (sulcia)

61. pyruvate dehydrogenase
   NAD+ + CoA + Pyruvate => NADH + Acetyl-CoA + CO2  (sulcia)

62. chorismate mutase
   Chorismate => Prephenate  (sulcia)

63. prephenate dehydratase
   H+ + Prephenate => H2O + CO2 + Phenylpyruvate  (sulcia)

64. transaldolase
   Glyceraldehyde 3-phosphate + Sedoheptulose 7-phosphate <=> D-Erythrose 4-phosphate + D-Fructose 6-phosphate  (sulcia)

65. transketolase
   D-Erythrose 4-phosphate + D-Xylulose 5-phosphate <=> Glyceraldehyde 3-phosphate + D-Fructose 6-phosphate  (sulcia)

66. phosphofructokinase
   ATP + D-Fructose 6-phosphate => H+ + ADP + D-Fructose 1,6-bisphosphate  (sulcia)

67. glyceraldehyde-3-phosphate dehydrogenase
   NAD+ + Phosphate + Glyceraldehyde 3-phosphate <=> H+ + NADH + 3-Phospho-D-glyceroyl phosphate  (sulcia)

68. transketolase
   alpha-D-Ribose 5-phosphate + D-Xylulose 5-phosphate <=> Glyceraldehyde 3-phosphate + Sedoheptulose 7-phosphate  (sulcia)

69. phosphofructokinase (s7p)
   ATP + Sedoheptulose 7-phosphate => H+ + ADP + Sedoheptulose 1,7-bisphosphate  (sulcia)

70. tryptophan synthase (indoleglycerol phosphate)
   C-(3-Indolyl)-glycerol 3-phosphate => Glyceraldehyde 3-phosphate + Indole  (sulcia)

71. tryptophan synthase (indole)
   L-Serine + Indole => H2O + L-Tryptophan  (sulcia)

72. 2-Octaprenyl-6-methoxy-benzoquinol methylase
   2-Octaprenyl-6-methoxy-1,4-benzoquinol + S-Adenosyl-L-methionine => H+ + 2-Octaprenyl-3-methyl-6-methoxy- 1,4-benzoquinol + S-Adenosyl-L-homocysteine  (sulcia)

73. Octaprenyl pyrophosphate synthase
   Farnesyl diphosphate + 5 Isopentenyl diphosphate => 5 Diphosphate + all-trans-Octaprenyl diphosphate  (sulcia)

74. 1,4-dihydroxy-2-naphthoate octaprenyltransferase
   H+ + all-trans-Octaprenyl diphosphate + 1,4-Dihydroxy-2-naphthoate => Diphosphate + CO2 + 2-Demethylmenaquinol 8  (sulcia)

75. S-adenosylmethione:2-demthylmenaquinole methyltransferase (menaquinone 8)
   S-Adenosyl-L-methionine + 2-Demethylmenaquinol 8 => H+ + S-Adenosyl-L-homocysteine + Menaquinol 8  (sulcia)

76. malic enzyme (NADP)
   NADP+ + L-Malate => NADPH + Pyruvate + CO2  (sulcia)

77. NADH dehydrogenase (ubiquinone-8 )
   H+ + NADH + Ubiquinone-8 => NAD+ + Ubiquinol-8  (sulcia)

78. 3-oxoacyl-[acyl-carrier-protein] synthase (n-C10:0)
   H+ + Malonyl-[acyl-carrier protein] + Octanoyl-ACP (n-C8:0ACP) => CO2 + 3-Oxodecanoyl-[acyl-carrier protein] + acyl carrier protein  (sulcia)

79. Lipoyl(octanoyl) transferase
   H+ + Octanoyl-ACP (n-C8:0ACP) => acyl carrier protein + octanoate (protein bound)  (sulcia)

80. Lipoate synthase
   H+ + NAD+ + [4Fe-4S] iron-sulfur cluster + 2 S-Adenosyl-L-methionine + octanoate (protein bound) => NADH + [2Fe-2S] iron-sulfur cluster + 2 Fe2+ + 2 5-Deoxyadenosine + lipoate (protein bound) + 2 L-Methionine  (sulcia)

81. SUF [2Fe-2S] Synthesis II
   H2O + ATP + 2 SufSE with bound sulfur + SufBCD with bound [2Fe-2S] cluster + FADH2 + 2 Fe2+ => 7 H+ + ADP + Phosphate + 2 SufSE sulfur acceptor complex + FAD + SufBCD with two bound [2Fe-2S] clusters  (sulcia)

82. SUF [4Fe-4S] Reduction
   2 H+ + FADH2 + SufBCD with two bound [2Fe-2S] clusters => FAD + SufBCD with bound [4Fe-4S] cluster  (sulcia)

83. SUF [4Fe-4S] Transfer
   4 H+ + SufBCD with bound [4Fe-4S] cluster => SufBCD scaffold complex + [4Fe-4S] iron-sulfur cluster  (sulcia)

84. SUF [2Fe-2S] regeneration
   H2O + ATP + SufSE with bound sulfur + [2Fe-1S] desulfurated iron-sulfur cluster + SufBCD scaffold complex => 5 H+ + ADP + Phosphate + SufSE sulfur acceptor complex + SufBCD with bound [2Fe-2S] cluster  (sulcia)

85. SUF [2Fe-2S] Transfer
   4 H+ + SufBCD with bound [2Fe-2S] cluster => SufBCD scaffold complex + [2Fe-2S] iron-sulfur cluster  (sulcia)

86. SUF [2Fe-2S] Synthesis
   H2O + ATP + 2 SufSE with bound sulfur + SufBCD scaffold complex + FADH2 + 2 Fe2+ => 7 H+ + ADP + Phosphate + 2 SufSE sulfur acceptor complex + SufBCD with bound [2Fe-2S] cluster + FAD  (sulcia)

87. SUF Cysteine desulfuration
   L-Cysteine + SufSE sulfur acceptor complex => L-Alanine + SufSE with bound sulfur  (sulcia)

88. aminopeptidase (pro-gly)
   H2O + L-Prolinylglycine => Glycine + L-Proline  (baumannia)

89. glycine hydroxymethyltransferase, reversible
   L-Serine + 5,6,7,8-Tetrahydrofolate <=> H2O + Glycine + 5,10-Methylenetetrahydrofolate  (baumannia)

90. glutathione synthetase
   Glycine + ATP + gamma-L-Glutamyl-L-cysteine => Phosphate + ADP + H+ + Reduced glutathione  (baumannia)

91. glutaredoxin reductase
   glutaredoxin (oxidized) + 2 Reduced glutathione => glutaredoxin (reduced) + Oxidized glutathione  (baumannia)

92. phosphoadenylyl-sulfate reductase (glutaredoxin)
   3-Phosphoadenylyl sulfate + glutaredoxin (reduced) => 2 H+ + Adenosine 3,5-bisphosphate + Sulfite + glutaredoxin (oxidized)  (baumannia)

93. 3',5'-bisphosphate nucleotidase
   H2O + Adenosine 3,5-bisphosphate => Phosphate + AMP  (baumannia)

94. sulfite reductase (NADPH2)
   5 H+ + Sulfite + 3 NADPH => 3 H2O + Hydrogen sulfide + 3 NADP+  (baumannia)

95. cysteine synthase
   Hydrogen sulfide + O-Acetyl-L-serine => H+ + Acetate + L-Cysteine  (baumannia)

96. acetate kinase
   ADP + Acetyl phosphate <=> ATP + Acetate  (baumannia)

97. Cysteine Desulfhydrase
   H2O + L-Cysteine => Hydrogen sulfide + Ammonium + Pyruvate  (baumannia)

98. 1-deoxy-D-xylulose 5-phosphate synthase
   H+ + Pyruvate + Glyceraldehyde 3-phosphate => CO2 + 1-deoxy-D-xylulose 5-phosphate  (baumannia)

99. Pyridoxine 5'-phosphate synthase
   NAD+ + O-Phospho-4-hydroxy-L-threonine + 1-deoxy-D-xylulose 5-phosphate => 2 H2O + Phosphate + H+ + NADH + CO2 + Pyridoxine 5-phosphate  (baumannia)

100. pyridoxine 5'-phosphate oxidase
   O2 + Pyridoxine 5-phosphate => Hydrogen peroxide + Pyridoxal 5-phosphate  (baumannia)

101. Biomass objective function
   0.37901 L-Glutamate + 0.28334 L-Aspartate + 44.8032 H2O + 0.32163 Glycine + 0.15415 L-Proline + 45.7256 ATP + 0.203 GTP + 0.0004 NADPH + 0.00013 NADP+ + 5e-05 Acetyl-CoA + 0.32982 L-Serine + 6e-06 CoA + 0.03231 L-Cysteine + 0.001 AMP + 0.1607 L-Glutamine + 0.00215 NAD+ + 0.082 L-Histidine + 5e-05 NADH + 0.14595 L-Methionine + 5e-05 5,6,7,8-Tetrahydrofolate + 0.001 Riboflavin + 1e-05 FAD + 5e-05 Reduced FMN + 5e-05 acyl carrier protein + 0.3208 L-Alanine + 5e-05 [2Fe-2S] iron-sulfur cluster + 5e-05 Biotin + 0.126 CTP + 5e-05 Heme O + 5e-05 Pyridoxal 5-phosphate + 0.12909 L-Tyrosine + 5e-05 Thiamine diphosphate + 5e-05 Reduced glutathione + 0.136 UTP + 0.019938 dGTP + 0.02995 dATP + 0.019938 dCTP + 0.02995 dTTP + 5e-05 Undecaprenyl diphosphate + 0.0276 two linked disacharide pentapeptide murein units (uncrosslinked, middle of chain) + 0.0276 three linked disacharide pentapeptide murein units (uncrosslinked, middle of chain) + 0.0276 three disacharide linked murein units (pentapeptide crosslinked tetrapeptide (A2pm->D-ala) tetrapeptide corsslinked tetrapeptide (A2pm->D-ala)) (middle of chain) + 0.0276 two disacharide linked murein units, pentapeptide crosslinked tetrapeptide (A2pm->D-ala) (middle of chain) + 0.0276 two disacharide linked murein units, pentapeptide corsslinked tripeptide (A2pm->A2pm) (middle of chain) + 0.00645 Phosphatidylglycerol (dihexadecanoyl, n-C16:0) + 0.00645 Cardiolipin (tetrahexadecanoyl, n-C16:0) + 0.00645 phosphatidylethanolamine (dihexadecanoyl, n-C16:0) + 0.00645 Phosphatidylglycerol (dihexadec-9-enoyl, n-C16:1) + 0.00645 Cardiolipin (tetrahexadec-9-enoyl, n-C16:1) + 0.00645 phosphatidylethanolamine (dihexadec-9enoyl, n-C16:1) + 0.00645 Phosphatidylglycerol (dioctadecanoyl, n-C18:0) + 0.00645 Cardiolipin (tetraoctadecanoyl, n-C18:0) + 0.00645 phosphatidylethanolamine (dioctadecanoyl, n-C18:0) + 0.00645 Phosphatidylglycerol (dioctadec-11-enoyl, n-C18:1) + 0.00645 Cardiolipin (tetraoctadec-11-enoyl, n-C18:1) + 0.00645 phosphatidylethanolamine (dioctadec-11-enoyl, n-C18:1) + 0.21594 L-Arginine + 0.27238 L-Asparagine + 0.43019 L-Isoleucine + 0.42814 L-Leucine + 0.43881 L-Lysine + 0.15598 L-Phenylalanine + 0.25236 L-Threonine + 0.03107 L-Tryptophan + 0.36104 L-Valine => 45.5628 Phosphate + 0.7302 Diphosphate + 45.5608 ADP + 45.5608 H+  (baumannia)

102. thiazole phosphate synthesis
   ATP + H+ + NADPH + 1-deoxy-D-xylulose 5-phosphate + IscS with bound sulfur + dehydroglycine => 2 H2O + Diphosphate + NADP+ + AMP + CO2 + IscS sulfur acceptor protein + 4-Methyl-5-(2-phosphoethyl)-thiazole  (baumannia)

103. thiamine-phosphate diphosphorylase
   H+ + 2-Methyl-4-amino-5-hydroxymethylpyrimidine diphosphate + 4-Methyl-5-(2-phosphoethyl)-thiazole => Diphosphate + Thiamin monophosphate  (baumannia)

104. thiamine-phosphate kinase
   ATP + Thiamin monophosphate => ADP + Thiamine diphosphate  (baumannia)

105. ISC Cysteine desulfuration
   L-Cysteine + IscS sulfur acceptor protein => L-Alanine + IscS with bound sulfur  (baumannia)

106. 8-amino-7-oxononanoate synthase
   Pimeloyl-[acyl-carrier protein] + L-Alanine => CO2 + acyl carrier protein + 8-Amino-7-oxononanoate  (baumannia)

107. adenosylmethionine-8-amino-7-oxononanoate transaminase
   S-Adenosyl-L-methionine + 8-Amino-7-oxononanoate <=> S-Adenosyl-4-methylthio-2-oxobutanoate + 7,8-Diaminononanoate  (baumannia)

108. dethiobiotin synthase
   ATP + CO2 + 7,8-Diaminononanoate => Phosphate + ADP + 3 H+ + Dethiobiotin  (baumannia)

109. Biotin synthase
   S-Adenosyl-L-methionine + Dethiobiotin + [2Fe-2S] iron-sulfur cluster => H+ + L-Methionine + [2Fe-1S] desulfurated iron-sulfur cluster + Biotin + 5-Deoxyadenosine  (baumannia)

110. SUF [2Fe-2S] regeneration
   H2O + ATP + [2Fe-1S] desulfurated iron-sulfur cluster + SufBCD scaffold complex + SufSE with bound sulfur => Phosphate + ADP + 5 H+ + SufBCD with bound [2Fe-2S] cluster + SufSE sulfur acceptor complex  (baumannia)

111. SUF [2Fe-2S] Transfer
   4 H+ + SufBCD with bound [2Fe-2S] cluster => [2Fe-2S] iron-sulfur cluster + SufBCD scaffold complex  (baumannia)

112. SUF [2Fe-2S] Synthesis
   H2O + ATP + FADH2 + SufBCD scaffold complex + 2 SufSE with bound sulfur + 2 Fe2+ => Phosphate + ADP + 7 H+ + FAD + SufBCD with bound [2Fe-2S] cluster + 2 SufSE sulfur acceptor complex  (baumannia)

113. SUF [2Fe-2S] Synthesis II
   H2O + ATP + FADH2 + 2 SufSE with bound sulfur + SufBCD with bound [2Fe-2S] cluster + 2 Fe2+ => Phosphate + ADP + 7 H+ + FAD + 2 SufSE sulfur acceptor complex + SufBCD with two bound [2Fe-2S] clusters  (baumannia)

114. SUF [4Fe-4S] Reduction
   2 H+ + FADH2 + SufBCD with two bound [2Fe-2S] clusters => FAD + SufBCD with bound [4Fe-4S] cluster  (baumannia)

115. SUF [4Fe-4S] Transfer
   4 H+ + SufBCD with bound [4Fe-4S] cluster => SufBCD scaffold complex + [4Fe-4S] iron-sulfur cluster  (baumannia)

116. Lipoate synthase
   H+ + NAD+ + 2 S-Adenosyl-L-methionine + [4Fe-4S] iron-sulfur cluster + octanoate (protein bound) => NADH + 2 L-Methionine + [2Fe-2S] iron-sulfur cluster + 2 5-Deoxyadenosine + 2 Fe2+ + lipoate (protein bound)  (baumannia)

117. 5'-deoxyadenosine nuclosidase
   H2O + 5-Deoxyadenosine => Adenine + 5-deoxyribose  (baumannia)

118. Sink to allow lipoate to leave system
   lipoate (protein bound) =>  (baumannia)

119. methionine adenosyltransferase
   H2O + ATP + L-Methionine => Phosphate + Diphosphate + S-Adenosyl-L-methionine  (baumannia)

120. Malonyl-CoA methyltransferase
   S-Adenosyl-L-methionine + Malonyl-CoA => S-Adenosyl-L-homocysteine + malonyl-CoA methyl ester  (baumannia)

121. S-adenosylhomocysteine nucleosidase
   H2O + S-Adenosyl-L-homocysteine => Adenine + S-Ribosyl-L-homocysteine  (baumannia)

122. 3-Oxo-glutaryl-[ACP] methyl ester synthase
   H+ + malonyl-CoA methyl ester + Malonyl-[acyl-carrier protein] => CoA + CO2 + 3-Oxo-glutaryl-[acyl-carrier protein] methyl ester  (baumannia)

123. 3-Oxo-glutaryl-[ACP] methyl ester reductase
   H+ + NADPH + 3-Oxo-glutaryl-[acyl-carrier protein] methyl ester => NADP+ + 3-Hydroxyglutaryl-[acyl-carrier protein] methyl ester  (baumannia)

124. 3-Oxo-glutaryl-[ACP] methyl ester dehydratase
   3-Hydroxyglutaryl-[acyl-carrier protein] methyl ester => H2O + Enoylglutaryl-[acyl-carrier protein] methyl ester  (baumannia)

125. Enoylglutaryl-[ACP] methyl ester reductase
   H+ + NADPH + Enoylglutaryl-[acyl-carrier protein] methyl ester => NADP+ + Glutaryl-[acyl-carrier protein] methyl ester  (baumannia)

126. 3-Oxo-pimeloyl-[ACP] methyl ester synthase
   H+ + Malonyl-[acyl-carrier protein] + Glutaryl-[acyl-carrier protein] methyl ester => CO2 + acyl carrier protein + 3-Oxo-pimeloyl-[acyl-carrier protein] methyl ester  (baumannia)

127. Malonyl-CoA-ACP transacylase
   Malonyl-CoA + acyl carrier protein <=> CoA + Malonyl-[acyl-carrier protein]  (baumannia)

128. beta-ketoacyl-ACP synthase (2)
   H+ + Acetyl-CoA + Malonyl-[acyl-carrier protein] => CoA + CO2 + Acetoacetyl-ACP  (baumannia)

129. 3-oxoacyl-[acyl-carrier-protein] reductase (n-C4:0)
   H+ + NADPH + Acetoacetyl-ACP => NADP+ + (3R)-3-Hydroxyacyl-[acyl-carrier protein]  (baumannia)

130. 3-hydroxyacyl-[acyl-carrier-protein] dehydratase (n-C4:0)
   (3R)-3-Hydroxyacyl-[acyl-carrier protein] => H2O + But-2-enoyl-[acyl-carrier protein]  (baumannia)

131. enoyl-[acyl-carrier-protein] reductase (NADH) (n-C4:0)
   H+ + NADH + But-2-enoyl-[acyl-carrier protein] => NAD+ + Butyryl-ACP (n-C4:0ACP)  (baumannia)

132. 3-oxoacyl-[acyl-carrier-protein] synthase (n-C6:0)
   H+ + Malonyl-[acyl-carrier protein] + Butyryl-ACP (n-C4:0ACP) => CO2 + acyl carrier protein + 3-Oxohexanoyl-[acyl-carrier protein]  (baumannia)

133. 3-oxoacyl-[acyl-carrier-protein] reductase (n-C6:0)
   H+ + NADPH + 3-Oxohexanoyl-[acyl-carrier protein] => NADP+ + (R)-3-Hydroxyhexanoyl-[acyl-carrier protein]  (baumannia)

134. 3-hydroxyacyl-[acyl-carrier-protein] dehydratase (n-C6:0)
   (R)-3-Hydroxyhexanoyl-[acyl-carrier protein] => H2O + trans-Hex-2-enoyl-[acyl-carrier protein]  (baumannia)

135. enoyl-[acyl-carrier-protein] reductase (NADH) (n-C6:0)
   H+ + NADH + trans-Hex-2-enoyl-[acyl-carrier protein] => NAD+ + Hexanoyl-ACP (n-C6:0ACP)  (baumannia)

136. 3-oxoacyl-[acyl-carrier-protein] synthase (n-C8:0)
   H+ + Malonyl-[acyl-carrier protein] + Hexanoyl-ACP (n-C6:0ACP) => CO2 + acyl carrier protein + 3-Oxooctanoyl-[acyl-carrier protein]  (baumannia)

137. 3-oxoacyl-[acyl-carrier-protein] reductase (n-C8:0)
   H+ + NADPH + 3-Oxooctanoyl-[acyl-carrier protein] => NADP+ + (R)-3-Hydroxyoctanoyl-[acyl-carrier protein]  (baumannia)

138. 3-hydroxyacyl-[acyl-carrier-protein] dehydratase (n-C8:0)
   (R)-3-Hydroxyoctanoyl-[acyl-carrier protein] => H2O + trans-Oct-2-enoyl-[acyl-carrier protein]  (baumannia)

139. enoyl-[acyl-carrier-protein] reductase (NADH) (n-C8:0)
   H+ + NADH + trans-Oct-2-enoyl-[acyl-carrier protein] => NAD+ + Octanoyl-ACP (n-C8:0ACP)  (baumannia)

140. 3-oxoacyl-[acyl-carrier-protein] synthase (n-C10:0)
   H+ + Malonyl-[acyl-carrier protein] + Octanoyl-ACP (n-C8:0ACP) => CO2 + acyl carrier protein + 3-Oxodecanoyl-[acyl-carrier protein]  (baumannia)

141. 3-oxoacyl-[acyl-carrier-protein] reductase (n-C10:0)
   H+ + NADPH + 3-Oxodecanoyl-[acyl-carrier protein] => NADP+ + (R)-3-Hydroxydecanoyl-[acyl-carrier protein]  (baumannia)

142. 3-hydroxyacyl-[acyl-carrier-protein] dehydratase (n-C10:0)
   (R)-3-Hydroxydecanoyl-[acyl-carrier protein] => H2O + trans-Dec-2-enoyl-[acyl-carrier protein]  (baumannia)

143. enoyl-[acyl-carrier-protein] reductase (NADH) (n-C10:0)
   H+ + NADH + trans-Dec-2-enoyl-[acyl-carrier protein] => NAD+ + Decanoyl-ACP (n-C10:0ACP)  (baumannia)

144. 3-oxoacyl-[acyl-carrier-protein] synthase (n-C12:0)
   H+ + Malonyl-[acyl-carrier protein] + Decanoyl-ACP (n-C10:0ACP) => CO2 + acyl carrier protein + 3-Oxododecanoyl-[acyl-carrier protein]  (baumannia)

145. 3-oxoacyl-[acyl-carrier-protein] reductase (n-C12:0)
   H+ + NADPH + 3-Oxododecanoyl-[acyl-carrier protein] <=> NADP+ + (R)-3-Hydroxydodecanoyl-[acyl-carrier protein]  (baumannia)

146. 3-hydroxyacyl-[acyl-carrier-protein] dehydratase (n-C12:0)
   (R)-3-Hydroxydodecanoyl-[acyl-carrier protein] => H2O + trans-Dodec-2-enoyl-[acyl-carrier protein]  (baumannia)

147. enoyl-[acyl-carrier-protein] reductase (NADH) (n-C12:0)
   H+ + NADH + trans-Dodec-2-enoyl-[acyl-carrier protein] => NAD+ + Dodecanoyl-ACP (n-C12:0ACP)  (baumannia)

148. 3-oxoacyl-[acyl-carrier-protein] synthase (n-C14:0)
   H+ + Malonyl-[acyl-carrier protein] + Dodecanoyl-ACP (n-C12:0ACP) => CO2 + acyl carrier protein + 3-Oxotetradecanoyl-[acyl-carrier protein]  (baumannia)

149. 3-oxoacyl-[acyl-carrier-protein] reductase (n-C14:0)
   H+ + NADPH + 3-Oxotetradecanoyl-[acyl-carrier protein] <=> NADP+ + (R)-3-Hydroxytetradecanoyl-[acyl-carrier protein]  (baumannia)

150. 3-hydroxyacyl-[acyl-carrier-protein] dehydratase (n-C14:0)
   (R)-3-Hydroxytetradecanoyl-[acyl-carrier protein] => H2O + trans-Tetradec-2-enoyl-[acyl-carrier protein]  (baumannia)